RHEA:13685: Delta(24)-sterol reductase

Enzyme classification: EC 1.3.1.72, Delta(24)-sterol reductase
Equation: lathosterol + NADP(+) = 5alpha-cholesta-7,24-dien-3beta-ol + NADPH + H(+)
Left side:
- lathosterol [5α-cholest-7-en-3β-ol]: CHEBI:17168; formula C27H46O, charge 0; SMILES CC(C)CCC[C@@H](C)[C@H]1CC[C@H]2C3=CC[C@H]4C[C@@H](O)CC[C@]4(C)[C@H]3CC[C@]12C
- NADP(+) [NADP(3−)]: CHEBI:58349; formula C21H25N7O17P3, charge -3; SMILES NC(=O)c1ccc[n+]([C@@H]2O[C@H](COP(=O)([O-])OP(=O)([O-])OC[C@H]3O[C@@H](n4cnc5c(N)ncnc54)[C@H](OP(=O)([O-])[O-])[C@@H]3O)[C@@H](O)[C@H]2O)c1
Right side:
- 5alpha-cholesta-7,24-dien-3beta-ol [5α-cholesta-7,24-dien-3β-ol]: CHEBI:16290; formula C27H44O, charge 0; SMILES CC(C)=CCC[C@@H](C)[C@H]1CC[C@H]2C3=CC[C@H]4C[C@@H](O)CC[C@]4(C)[C@H]3CC[C@]12C
- NADPH [NADPH(4−)]: CHEBI:57783; formula C21H26N7O17P3, charge -4; SMILES NC(=O)C1=CN([C@@H]2O[C@H](COP(=O)([O-])OP(=O)([O-])OC[C@H]3O[C@@H](n4cnc5c(N)ncnc54)[C@H](OP(=O)([O-])[O-])[C@@H]3O)[C@@H](O)[C@H]2O)C=CC1
- H(+) [hydron]: CHEBI:15378; formula H, charge 1; SMILES [H+]
Reaction SMILES (left to right): [H][C@@]12C/C=C3\[C@]([H])(CC[C@@]4(C)[C@@]3([H])CC[C@]4([H])[C@H](C)CCCC(C)C)[C@@]1(C)CC[C@H](O)C2.NC(=O)C1=CC=C[N+]([C@@H]2O[C@H](COP(=O)([O-])OP(=O)([O-])OC[C@H]3O[C@@H](N4C=NC5=C4N=CN=C5N)[C@H](OP(=O)([O-])[O-])[C@@H]3O)[C@@H](O)[C@H]2O)=C1>>[H][C@@]12C/C=C3\[C@]([H])(CC[C@@]4(C)[C@@]3([H])CC[C@]4([H])[C@H](C)CCC=C(C)C)[C@@]1(C)CC[C@H](O)C2.NC(=O)C1=CN([C@@H]2O[C@H](COP(=O)([O-])OP(=O)([O-])OC[C@H]3O[C@@H](N4C=NC5=C4N=CN=C5N)[C@H](OP(=O)([O-])[O-])[C@@H]3O)[C@@H](O)[C@H]2O)C=CC1.[H+]
Status: approved, chemically balanced.
Gene Ontology function: GO:0050614 Delta24-sterol reductase activity
Cross-references: MetaCyc RXN66-321; KEGG R05703

Enzymes curated in Swiss-Prot (2 proteins, 2 organisms):
- Arabidopsis thaliana (Mouse-ear cress): DIM, Delta(24)-sterol reductase (Q39085; experimental; PMID:10069828, PMID:9761794)
- Pisum sativum (Garden pea) (Lathyrus oleraceus): DIM, Delta(24)-sterol reductase (P93472; experimental; PMID:10198111)

Literature: PMID:23583456, PMID:9761794, PMID:9291139, PMID:10069828
